An enzyme

Reaction:
- Hydrolysis of the Glu!Glu dipeptide

This enzyme is Glu-Glu dipeptidase.
EC 3.4.13.7
Class: Hydrolases > Acting on peptide bonds (peptidases) > Dipeptidases
Also called: alpha-glutamyl-glutamate dipeptidase; glutamylglutamic arylamidase

Comment:
- It is unclear whether the specificity of this enzyme extends to other alpha-glutamyl dipeptides

History:
- EC 3.4.13.7 created 1972

References:
- Pratt AG et al. The hydrolysis of mono-, di-, and triglutamate derivatives of folic acid with bacterial enzymes. J Biol Chem 243:6367-72 (1968) PMID:5726892
